Neuropeptide Y receptors
Organism: Homo sapiens
Source: scConnect, family

Members (5):
- NPY1R, NPY2R, NPY4R, NPY5R, NPY6R